Polypeptide chain elongation in Fervidobacterium nodosum (strain ATCC 35602 / DSM 5306 / Rt17-B1)

Class: Protein biosynthesis

Member: Elongation factor P, gene efp (Fnod_0094), UniProt A7HJ78
  Location: Cytoplasm
  Function: Involved in peptide bond synthesis. Stimulates efficient translation and peptide-bond synthesis on native or reconstituted 70S ribosomes in vitro. Probably functions indirectly by altering the affinity of the ribosome for aminoacyl-tRNA, thus increasing their reactivity as acceptors for peptidyl transferase.
  Evidence for the pathway: by sequence model
